MNXR203979: reaction in the MetaNetX namespace

Reaction: CO2 + 3-Oxohexadecanoyl-[acyl-carrier protein] + acyl carrier protein = Malonyl-[acyl-carrier protein] + Myristoyl-ACP (n-C14:0ACP)
Not balanced or not checked.
Compounds:
- CO2 (MNXM13; chebi:16526), CO2, charge 0, SMILES O=C=O
- 3-Oxohexadecanoyl-[acyl-carrier protein] (MNXM1563610; vmhM:3opalmACP), C27H49N2O9PS*, charge -1, SMILES [*]OP(=O)([O-])OCC(C)(C)C(O)C(=O)NCCC(=O)NCCSC(=O)CC(=O)CCCCCCCCCCCCC
- acyl carrier protein (MNXM1563620; vmhM:ACP), H4S*, charge 0, SMILES [H]S[*]([H])([H])[H]
- Malonyl-[acyl-carrier protein] (MNXM1564024; vmhM:malACP), C3H3O3S*, charge 0, SMILES [*]SC(=O)CC(=O)O
- Myristoyl-ACP (n-C14:0ACP) (MNXM1564030; vmhM:myrsACP), C14H27OS*, charge 0, SMILES [*]SC(=O)CCCCCCCCCCCCC

The same reaction in each source database:
- VMH 3OAS160: h + Malonyl-[acyl-carrier protein] + Myristoyl-ACP (n-C14:0ACP) => Carbon dioxide + acyl carrier protein + 3-Oxohexadecanoyl-[acyl-carrier protein]
